BioModels MODEL0911047946: Guyton1972_PulmonaryOxygenIntake

Publication: PMID 4334846

This a model from the article:
Circulation: overall regulation.
Guyton AC, Coleman TG, Granger HJ. Annu Rev Physiol 1972;34:13-46 4334846 ,
Abstract:
No abstract available
This model was taken from the CellML repository and automatically converted to SBML.
The original model was: Guyton AC, Coleman TG, Granger HJ. (2008) - version02
The original CellML model was created by:
Terkildsen, Jonna,
The University of Auckland
Auckland Bioengineering Institute


Rules and equations
- d(OVA)/dt = DOVA
- d(O2VAD1)/dt = DO2VAD
- O2UTIL = DOB + RMO
- OSA = OVA / HM / 5.25
- PO2ART = {114 + (OSA - 1) * 6667 if OSA > 1; 74 + (OSA - 0.936) * 625 if OSA > 0.936 and OSA <= 1; 46 + (OSA - 0.8) * 205.882 if OSA > 0.8 and OSA <= 0.936; otherwise OSA * 57.5}
- O2VTST1 = (PO2ART - 67) / 30
- O2VTST = {1 if O2VTST1 > 1; 0.6 if O2VTST1 < 0.6; otherwise O2VTST1}
- O2VTS2 = 1 / O2VTST
- DO2VAD = ((O2VTS2 - 1) * 3 - O2VAD1) * 0.0005
- O2VAD2 = O2VAD1 + 1
- ALVENT = O2UTIL * VNTSTM * 0.026667 * O2VTS2 * O2VAD2
- PO2ALV = PO2AMB - O2UTIL / ALVENT / 0.761
- RSPDFC = PL2 / (VPTISS + VPF)
- O2DFS = (PO2ALV - PO2ART) * RSPDFC
- DOVA = (O2DFS - O2UTIL) / (QRO * 1)

Parameters
VPF = 0.0123238 litre; DOB = 163.508 mL per minute; QRO = 4.97838 L per minute; RMO = 56.8057 mL per minute; HM = 40.0381; OVA = 204.497 mL per L; O2VAD1 = 2.368e-07; PO2AMB = 150 mmHg; PL2 = 1.8 L mL per minute per mmHg; VPTISS = 0.0175 litre; VNTSTM = 1